Pathway figure: Excerpt of metabolic context of acetate and lipid IVA biosynthesis
Paper: Optimality principles reveal a complex interplay of intermediate toxicity and kinetic efficiency in the regulation of prokaryotic metabolism. Jan Ewald, et al. PLoS Comput Biol. 2017 Feb;13(2):e1005371. PMC5315294, F8

Caption: (A) Excerpt of metabolic context of acetate and lipid IVA biosynthesis. The green box highlights mechanisms of acetate toxicity. (B) lipid IVAbiosynthetic pathway including key characteristics (lower log IC50 values indicate higher toxicity).
